Curated chemical-gene interactions, Comparative Toxicogenomics Database
Organism: Oncorhynchus mykiss

The compound results in increased activity of protein:
- CYP1A (PMID 15388268)

The compound results in increased expression of:
- CYP1A (PMID 15779771)

Interactions in context:
- the compound inhibits the reaction [Tetrachlorodibenzodioxin binds to AHR2A protein] (PMID 12223220)
- the compound inhibits the reaction [Tetrachlorodibenzodioxin binds to AHR2B protein] (PMID 12223220)

Compound: retene (MeSH C447880)
